MNXR116533: RXN-10826.c

Reaction: 1-carboxyvinyl carboxyphosphonate (MNXM2588) + H2O (WATER) = 2-phosphono-formylglycerate (MNXM9889)
Mass and charge balanced.
Compounds:
- 1-carboxyvinyl carboxyphosphonate (MNXM2588; chebi:57999), C4H2O7P, charge -3, SMILES C=C(OP(=O)([O-])C(=O)[O-])C(=O)[O-]
- H2O (WATER; mnx:WATER), H2O, charge 0, SMILES [H]O[H]
- 2-phosphono-formylglycerate (MNXM9889; metacycM:CPD-11738), C4H4O8P, charge -3, SMILES O=C([O-])C(CO)OP(=O)([O-])C(=O)[O-]
EC numbers: 4.2.1

The same reaction in each source database:
- MetaCyc RXN-10826: 2-phosphono-formylglycerate => 1-carboxyvinyl carboxyphosphonate + H2O
- ModelSEED rxn21142 (RXN-10826.c): 2-phosphono-formylglycerate = H2O + Carboxyphosphonoenolpyruvate
